Spermidine biosynthesis in Yersinia pseudotuberculosis serotype O:3 (strain YPIII)

Class: Amine and polyamine biosynthesis

Sub-pathway: spermidine from putrescine
Step 1 of 1: Polyamine aminopropyltransferase, gene speE (YPK_3482), UniProt B1JK45, EC 2.5.1.16
  S-adenosyl 3-(methylsulfanyl)propylamine + putrescine = S-methyl-5'-thioadenosine + spermidine + H(+) [RHEA:12721]
  Location: Cytoplasm
  Evidence for the pathway: by sequence model
